EC 1.14.14.33: ethylenediaminetetraacetate monooxygenase (BRENDA)
Reaction: + 2 FMNH2 + 2 O2 = + 2 glyoxylate + 2 FMN + 2 H2O
Synonyms: EmoA
MetaCyc pathways: nitrilotriacetate degradation

Payne, J.W.; Bolton, H.; Campbell, J.A.; Xun, L. Purification and characterization of EDTA monooxygenase from the EDTA-degrading bacterium BNC1 (1998), J. Bacteriol., 180, 3823-3827.
Organisms: EDTA-degrading bacterium BNC1
Protein: emoA (Q9F9T3)
Substrates and products: diethylenetriaminepentaacetate + FMNH2 + O2 -> diethylenetriaminetetraacetate + glyoxylate + FMN + H2O; ethylenediaminetetraacetate + 2 FMNH2 + 2 O2 -> ethylenediamine-N,N'-diacetate + 2 glyoxylate + 2 FMN + 2 H2O; the enzyme oxidizes both EDTA complexed with various metal ions and uncomplexed EDTA; nitrilotriacetate + FMNH2 + O2 -> nitrilodiacetate + glyoxylate + FMN + H2O
Cofactors: FMNH2
Metals and ions: Mg2+ (MgEDTA2- is the best substrate); the enzyme is able to release glyoxylate from EDTA complexed with any of the cations tested (Mg2+, Mn2+, Ni2+, Co2+, Zn2+, Fe2+, Ca2+, Cu2+, Cr2+, Sn2+, Ba2+, Cd2+, Sr2+, Pd2+, Al3+, Cr3+, K+, or Na+). MgEDTA2- is the best substrate
KM: 0.0085 mM for ethylenediaminetetraacetate (presence of Mg2+, pH 7.8, 35°C); 0.034 mM for ethylenediaminetetraacetate (no addition of divalent ions, pH 7.8, 35°C)
kcat: 2.8 s-1 for ethylenediaminetetraacetate (no addition of divalent ions, pH 7.8, 35°C); 3.6 s-1 for ethylenediaminetetraacetate (presence of Mg2+, pH 7.8, 35°C)
kcat/KM: 80 mM-1 s-1 for ethylenediaminetetraacetate (no addition of divalent ions, pH 7.8, 35°C); 430 mM-1 s-1 for ethylenediaminetetraacetate (presence of Mg2+, pH 7.8, 35°C)
Subunits: monomer (1 * 45000, SDS-PAGE)
Molecular weight: 45000 Da (gel filtration)
pH optimum: 7.7
pH range: 6.9 (75% of maximum activity); 8.1 (70% of maximum activity)
Temperature optimum: 35 °C
Temperature range: 25 °C (75% of maximum activity); 40 °C (96% of maximum activity)

Kaparullina, E.; Fedorov, D.; Doronina, N.; Trotsenko, Y. System of oligonucleotide primers for detection and amplification of the emoA gene encoding bacterial ethylenediaminetetraacetate monooxygenase (2008), Appl. Biochem. Microbiol., 44, 361-365.
Organisms: Chelativorans multitrophicus, Chelativorans oligotrophicus, Chelativorans oligotrophicus LPM-4, Stenotrophomonas chelatiphaga
Protein: emoA (A7LKG7) [Chelativorans multitrophicus]; emoA (A7LIY3) [Chelativorans oligotrophicus, Chelativorans oligotrophicus LPM-4]; emoA (A7LKG8) [Stenotrophomonas chelatiphaga]
Natural substrates and products: ethylenediaminetetraacetate + 2 FMNH2 + 2 O2 -> ethylenediamine-N,N'-diacetate + 2 glyoxylate + 2 FMN + 2 H2O (product: overall reaction) [Chelativorans oligotrophicus, Chelativorans multitrophicus, Stenotrophomonas chelatiphaga, Chelativorans oligotrophicus LPM-4]
Substrates and products: ethylenediaminetetraacetate + 2 FADH2 + 2 O2 -> ethylenediamine-N,N'-diacetate + 2 glyoxylate + 2 FAD + 2 H2O (product: overall reaction) [Chelativorans oligotrophicus, Chelativorans multitrophicus, Stenotrophomonas chelatiphaga, Chelativorans oligotrophicus LPM-4]
Cofactors: FMNH2 [Chelativorans oligotrophicus]
Activators (+): FAD (stimulation) [Stenotrophomonas chelatiphaga]; FMN (stimulation) [Chelativorans multitrophicus]
Specific activity: 16 µmol/min/mg (presence of NADH2, pH 8.0, 30°C) [Stenotrophomonas chelatiphaga]; 17 µmol/min/mg (presence of NADH2 and FMNH2, pH 8.0, 30°C) [Stenotrophomonas chelatiphaga]; 29 µmol/min/mg (presence of NADH2 and FADH2, pH 8.0, 30°C) [Stenotrophomonas chelatiphaga]; 30 µmol/min/mg (presence of NADH, pH 8.0, 30°C) [Chelativorans multitrophicus]; 70 µmol/min/mg (presence of NADH and FADH2, pH 8.0, 30°C) [Chelativorans multitrophicus]; 80 µmol/min/mg (presence of NADH, pH 8.0, 30°C) [Chelativorans oligotrophicus]; 81 µmol/min/mg (presence of NADH and FADH2, pH 8.0, 30°C) [Chelativorans oligotrophicus]; 107 µmol/min/mg (presence of NADH and FMNH2, pH 8.0, 30°C) [Chelativorans multitrophicus]; 156 µmol/min/mg (presence of NADH and FMNH2, pH 8.0, 30°C) [Chelativorans oligotrophicus]
Function: physiological function (enzyme catalyzes the first reaction of EDTA decomposition by cell extracts, an NADH-dependent process that is accompanied by O2 uptake) [Chelativorans oligotrophicus, Chelativorans multitrophicus]; physiological function (enzyme catalyzes the first reaction of EDTA decomposition by cell extracts, an NADH2-dependent process that is accompanied by O2 uptake) [Stenotrophomonas chelatiphaga]
Application: analysis (design of a system of primers to obtain emoA gene fragments approximately 750 bp long for bacterial destructors of EDTA. The system can be effectively used for detecting the emoA gene in representatives of Alpha- and Gammaproteobacteria) [Chelativorans oligotrophicus, Chelativorans multitrophicus, Stenotrophomonas chelatiphaga]
Names used: EmoA [Chelativorans oligotrophicus, Chelativorans multitrophicus, Stenotrophomonas chelatiphaga]

Bohuslavek, J.; Payne, J.; Liu, Y.; Bolton H., J.; Xun, L. Cloning, sequencing, and characterization of a gene cluster involved in EDTA degradation from the bacterium BNC1 (2001), Appl. Environ. Microbiol., 67, 688-695.
Organisms: Chelativorans multitrophicus, Chelativorans multitrophicus DSM 9103, EDTA-degrading bacterium BNC1
Protein: emoA (A7LKG9) [Chelativorans multitrophicus, Chelativorans multitrophicus DSM 9103]; emoA (Q9F9T3) [EDTA-degrading bacterium BNC1]
Substrates and products: ethylenediaminetetraacetate + 2 FMNH2 + 2 O2 -> ethylenediamine-N,N'-diacetate + 2 glyoxylate + 2 FMN + 2 H2O (product: overall reaction) [EDTA-degrading bacterium BNC1, Chelativorans multitrophicus, Chelativorans multitrophicus DSM 9103]; ethylenediaminetetraacetate + FMNH2 + O2 -> ethylenediaminetriacetate + glyoxylate + FMN + H2O [EDTA-degrading bacterium BNC1, Chelativorans multitrophicus, Chelativorans multitrophicus DSM 9103]; ethylenediaminetriacetate + FMNH2 + O2 -> ethylenediamine-N,N'-diacetate + glyoxylate + FMN + H2O [EDTA-degrading bacterium BNC1, Chelativorans multitrophicus, Chelativorans multitrophicus DSM 9103]
Specific activity: 3.8 µmol/min/mg (pH 7.8, temperature not specified in the publication) [EDTA-degrading bacterium BNC1, Chelativorans multitrophicus]
Function: physiological function (EmoA is a reduced flavin mononucleotide-utilizing monooxygenase and EmoB is an NADH:flavin mononucleotide oxidoreductase. The two-enzyme system oxidizes EDTA to ethylenediaminediacetate (EDDA) and nitrilotriacetate (NTA) to iminodiacetate (IDA) with the production of glyoxylate) [EDTA-degrading bacterium BNC1, Chelativorans multitrophicus]
Expression: the emoA and emoB genes are cotranscribed when BNC1 cells are grown on EDTA [EDTA-degrading bacterium BNC1, Chelativorans multitrophicus]
Cloning: expression in Escherichia coli [EDTA-degrading bacterium BNC1, Chelativorans multitrophicus]

Witschel, M.; Nagel, S.; Egli, T. Identification and characterization of the two-enzyme system catalyzing oxidation of EDTA in the EDTA-degrading bacterial strain DSM 9103 (1997), J. Bacteriol., 179, 6937-6943.
Organisms: Chelativorans multitrophicus, Chelativorans multitrophicus DSM 9103
Protein: emoA (A7LKG9) [Chelativorans multitrophicus, Chelativorans multitrophicus DSM 9103]
Substrates and products: ethylenediaminetetraacetate + 2 FMNH2 + 2 O2 -> ethylenediamine-N,N'-diacetate + 2 glyoxylate + 2 FMN + 2 H2O (100% activity in presence of Mg2+, 53% in presence of Zn2+, 35% in presence of Mn2+, 19% in presence of Co2+, 11% in presence of Cu2+) [Chelativorans multitrophicus, Chelativorans multitrophicus DSM 9103]; the EDTA-oxidizing enzyme complex accepts EDTA as a substrate only when it is complexed with Mg2+, Zn2+, Mn2+, Co2+, or Cu2+. It catalyzes the removal of acetyl groups from several other aminopolycarboxylic acids that possess three or more acetyl groups [Chelativorans multitrophicus, Chelativorans multitrophicus DSM 9103]
Specific activity: 1.6 µmol/min/mg (pH 8.0, 30°C) [Chelativorans multitrophicus]
Function: physiological function (the first two steps of the catabolic pathway for EDTA consist of the sequential oxidative removal of two acetyl groups, resulting in the formation of glyoxylate. Ethylenediaminetriacetate (ED3A) is formed as an intermediate and N,N'-ethylenediaminediacetate is the end product. The enzyme complex consists of a monooxygenase, which catalyzes the cleavage of EDTA and ED3A while consuming oxygen and reduced flavin mononucleotide FMNH2, and an NADH2:FMN oxidoreductase that provides FMNH2 for the monooxygenase. The oxidoreductase can be replaced by other NADH2:FMN oxidoreductases) [Chelativorans multitrophicus]

Jun, S.Y.; Lewis, K.M.; Youn, B.; Xun, L.; Kang, C. Structural and biochemical characterization of EDTA monooxygenase and its physical interaction with a partner flavin reductase (2016), Mol. Microbiol., 100, 989-1003.
Organisms: EDTA-degrading bacterium BNC1
Protein: emoA (Q9F9T3)
Substrates and products: ethylenediaminetetraacetate + 2 FMNH2 + 2 O2 -> ethylenediamine-N,N'-diacetate + 2 glyoxylate + 2 FMN + 2 H2O
KM: 0.0461 mM for ethylenediaminetetraacetate (wild-type, presence of Mg2+ and oxidoreductase EmoB, pH 7.6, temperature not specified in the publication); 0.047 mM for ethylenediaminetetraacetate (mutant R68A, presence of Mg2+, pH 7.6, temperature not specified in the publication); 0.0492 mM for ethylenediaminetetraacetate (wild-type, presence of Mg2+, pH 7.6, temperature not specified in the publication); 0.0615 mM for ethylenediaminetetraacetate (wild-type, presence of Mg2+ and flavin reductase from Escherichia coli, pH 7.6, temperature not specified in the publication); 0.069 mM for ethylenediaminetetraacetate (mutant Q294A, presence of Mg2+, pH 7.6, temperature not specified in the publication); 0.198 mM for ethylenediaminetetraacetate (mutant W11A, presence of Mg2+, pH 7.6, temperature not specified in the publication); 0.49 mM for ethylenediaminetetraacetate (mutant Q58A, presence of Mg2+, pH 7.6, temperature not specified in the publication); 0.521 mM for ethylenediaminetetraacetate (mutant P291A, presence of Mg2+, pH 7.6, temperature not specified in the publication)
kcat: 4.5 s-1 for ethylenediaminetetraacetate (mutant W11A, presence of Mg2+, pH 7.6, temperature not specified in the publication); 8.8 s-1 for ethylenediaminetetraacetate (mutant Q58A, presence of Mg2+, pH 7.6, temperature not specified in the publication); 12.8 s-1 for ethylenediaminetetraacetate (mutant P291A, presence of Mg2+, pH 7.6, temperature not specified in the publication); 13.2 s-1 for ethylenediaminetetraacetate (wild-type, presence of Mg2+ and flavin reductase from Escherichia coli, pH 7.6, temperature not specified in the publication); 14.7 s-1 for ethylenediaminetetraacetate (mutant Q294A, presence of Mg2+, pH 7.6, temperature not specified in the publication); 14.7 s-1 for ethylenediaminetetraacetate (mutant R68A, presence of Mg2+, pH 7.6, temperature not specified in the publication); 17.2 s-1 for ethylenediaminetetraacetate (wild-type, presence of Mg2+, pH 7.6, temperature not specified in the publication); 47.1 s-1 for ethylenediaminetetraacetate (wild-type, presence of Mg2+ and oxidoreductase EmoB, pH 7.6, temperature not specified in the publication)
kcat/KM: 20 mM-1 s-1 for ethylenediaminetetraacetate (mutant P291A, presence of Mg2+, pH 7.6, temperature not specified in the publication); 20 mM-1 s-1 for ethylenediaminetetraacetate (mutant Q58A, presence of Mg2+, pH 7.6, temperature not specified in the publication); 20 mM-1 s-1 for ethylenediaminetetraacetate (mutant W11A, presence of Mg2+, pH 7.6, temperature not specified in the publication); 31 mM-1 s-1 for ethylenediaminetetraacetate (mutant R68A, presence of Mg2+, pH 7.6, temperature not specified in the publication); 210 mM-1 s-1 for ethylenediaminetetraacetate (mutant Q294A, presence of Mg2+, pH 7.6, temperature not specified in the publication); 350 mM-1 s-1 for ethylenediaminetetraacetate (wild-type, presence of Mg2+, pH 7.6, temperature not specified in the publication)
Variants: E70A (complete loss of activtiy); P291A (74.4% of wild-type activity); Q294A (85.6% of wild-type activity); Q58A (51.3% of wild-type activity); R68A (85.3% of wild-type activity); W11A (26.4% of wild-type activity); Y71A (complete loss of activtiy)
Subunits: dimer (light scattering experiments)
Crystal structure: to 2.15 A resolution. The structure shows a domain-like insertion into a TIM-barrel, which might serve as a flexible lid for the active site. Docking of MgEDTA2- into EmoA identifies an intricate hydrogen bond network connected to Tyr71, which should lower its pKa. Tyr71, along with nearby Glu70 and a peroxy flavin, facilitates a keto-enol transition of the leaving acetyl group of EDTA. The interaction between EmoA and oxidoreductase EmoB enhances both EmoA and EmoB activities probably through coupled channelling of FMNH2